Fatty acid biosynthesis in Aggregatibacter actinomycetemcomitans (Actinobacillus actinomycetemcomitans) (Haemophilus actinomycetemcomitans)

Class: Lipid metabolism

Member: 3-oxoacyl-[acyl-carrier-protein] reductase FabG, gene fabG, UniProt P70720, EC 1.1.1.100
  a (3R)-hydroxyacyl-[ACP] + NADP(+) = a 3-oxoacyl-[ACP] + NADPH + H(+) [RHEA:17397]
  Function: Catalyzes the NADPH-dependent reduction of beta-ketoacyl-ACP substrates to beta-hydroxyacyl-ACP products, the first reductive step in the elongation cycle of fatty acid biosynthesis.
